Pathway figure: Indole‐3‐acetic acid (IAA)‐mediated signaling pathways in epithelial and endothelial cells
Paper: Multifaceted Role of Microbiota‐Derived Indole‐3‐Acetic Acid in Human Diseases and Its Potential Clinical Application. Nargis Shaheen, et al. FASEB J. 2025 May 26;39(11). PMC12104694, F1
Candidate Homo sapiens genes, from OCR of the figure and alias matching: TLR4, EPHB2, MYD88, AHR, CTNNB1, MUC2, USP40, ARNT, TEC, PAPSS2

Caption: Indole‐3‐acetic acid (IAA)‐mediated signaling pathways in epithelial and endothelial cells. In endothelial cells: IAA acting as a USP40 activator stabilizes the endothelial barrier integrity and reduces inflammation by enhancing HSP90β deubiquitination, consequently inhibiting NF‐kB activity. Elevated IAA levels in patients with chronic kidney disease (CKD) induce endothelial oxidative stress and inflammation by increasing reactive oxygen species (ROS) and expression of COX‐2 and tissue factor via activating the AhR/p38MAPK/NF‐kB pathway, which contributes to the high cardiovascular risk of patients with CKD. In epithelial cells: IAA may act as a TLR4 ligand ameliorates colitis by activation of ERK signaling and inhibits cell proliferation through TLR4‐JNK activation. The crosstalk between IAA‐AhR and Wnt/β‐catenin promotes intestinal stem cells (ISCs) homeostasis. IAA activates AhR can improve gut motility and enhance intestinal mucin sulfation through the AhR‐3′‐phosphoadenosine 5′‐phosphosulfate synthase 2 (Papss2)‐solute carrier family 35 member B3 (Slc35b3) pathway, contributing to the protection of intestinal homeostasis. IAA modulates lipid metabolism via the AhR/SREBP‐1C pathway in liver. Indole‐3‐acetonitrile (IAN), the indole‐3‐acetamide (IAM), the tryptophan side‐chain oxidase (TSO), the tryptamine (TPM), and the indole‐3‐pyruvic acid (IPA/IPyA), indole 3 aldehyde (IAld), heat shock protein 90 (HSP90), Ubiquitin carboxyl terminal hydrolase 40 (USP40), aryl hydrocarbon receptor (AhR), aryl hydrocarbon receptor nuclear translocator (ARNT), sterol regulatory element binding protein‐1c (SREBP‐1c), T cell factor (TCF)/lymphoid enhancer binding factor (LEF), Ephrin type B receptor 2 (EphB2)
